4-bis(2-chloroethyl)aminobenzaldehyde
Mus musculus, Comparative Toxicogenomics Database, MeSH C012214

Interactions in context:
- [Curcumin binds to 4-bis(2-chloroethyl)aminobenzaldehyde] inhibits the reaction [Lipopolysaccharides results in increased phosphorylation of MAPK1 protein] (PMID 33617879)
- [Curcumin binds to 4-bis(2-chloroethyl)aminobenzaldehyde] inhibits the reaction [Lipopolysaccharides results in increased phosphorylation of MAPK3 protein] (PMID 33617879)
- [Curcumin binds to 4-bis(2-chloroethyl)aminobenzaldehyde] inhibits the reaction [Lipopolysaccharides results in increased phosphorylation of SRC protein] (PMID 33617879)
- [Curcumin binds to 4-bis(2-chloroethyl)aminobenzaldehyde] inhibits the reaction [Lipopolysaccharides results in increased phosphorylation of and affects the localization of STAT3 protein] (PMID 33617879)

Effects on cell and tissue processes:
- [Curcumin binds to 4-bis(2-chloroethyl)aminobenzaldehyde] which results in increased negative regulation of cell population proliferation, in RAW 264.7 Cells (PMID 33617879)
- [Curcumin binds to 4-bis(2-chloroethyl)aminobenzaldehyde] inhibits the reaction [Lipopolysaccharides results in increased positive regulation of cytosolic calcium ion concentration], in RAW 264.7 Cells (PMID 33617879)
- [Curcumin binds to 4-bis(2-chloroethyl)aminobenzaldehyde] inhibits the reaction [Lipopolysaccharides results in increased positive regulation of protein autophosphorylation], in RAW 264.7 Cells (PMID 33617879)
- [Curcumin binds to 4-bis(2-chloroethyl)aminobenzaldehyde] inhibits the reaction [[Lipopolysaccharides results in increased positive regulation of protein autophosphorylation] which results in increased phosphorylation of STAT3 protein], in RAW 264.7 Cells (PMID 33617879)
- [Curcumin binds to 4-bis(2-chloroethyl)aminobenzaldehyde] inhibits the reaction [Lipopolysaccharides results in increased positive regulation of protein localization to nucleus], in RAW 264.7 Cells (PMID 33617879)
- [Curcumin binds to 4-bis(2-chloroethyl)aminobenzaldehyde] inhibits the reaction [[Lipopolysaccharides results in increased positive regulation of protein localization to nucleus] which affects the localization of STAT3 protein], in RAW 264.7 Cells (PMID 33617879)
